ModelSEED biochemistry: EC 2.8.2 (part 2 of 2)

111 reactions.

rxn00385 | 3'-Phosphoadenylylsulfate:17beta-estradiol 3-sulfotransferase | 3-phosphoadenylylsulfate + Estradiol <=> Adenosine 3-5-bisphosphate + H+ + Estradiol-17beta 3-sulfate | EC 2.8.2.15; KEGG R00535; Rhea 52372, 52373, 52374, 52375
rxn00386 | 3'-Phosphoadenylylsulfate:phenolic-steroid sulfotransferase | 3-phosphoadenylylsulfate + 2-Methoxyestrone <=> Adenosine 3-5-bisphosphate + H+ + 2-Methoxyestrone 3-sulfate | EC 2.8.2.15; KEGG R00536
rxn00387 | 3'-Phosphoadenylylsulfate:phenolic-steroid sulfotransferase | 3-phosphoadenylylsulfate + 2-Methoxyestradiol-17beta <=> Adenosine 3-5-bisphosphate + H+ + 2-Methoxyestradiol-17beta 3-sulfate | EC 2.8.2.15; KEGG R00537
rxn01690 | 3'-Phosphoadenylylsulfate:estrone 3-sulfotransferase | 3-phosphoadenylylsulfate + Estrone <=> Adenosine 3-5-bisphosphate + H+ + Estrone 3-sulfate | EC 2.8.2.15, 2.8.2.4; KEGG R02350; MetaCyc ESTRONE-SULFOTRANSFERASE-RXN; Rhea 15973, 15974, 15975, 15976; also called 3'-phosphoadenylyl sulfate-estrone 3-sulfotransferase; 3'-phosphoadenylyl-sulfate:estrone 3-sulfotransferase; 3'-phosphoadenylylsulfate:oestrone sulfotransferase; estrogen sulfotransferase
rxn02773 | 3'-Phosphoadenylylsulfate:phenolic-steroid sulfotransferase | 3-phosphoadenylylsulfate + Phenolic steroid <=> Adenosine 3-5-bisphosphate + H+ + Steroid O-sulfate | EC 2.8.2.15; KEGG R03946; MetaCyc STEROID-SULFOTRANSFERASE-RXN; Rhea 68460, 68461, 68462, 68463; also called 3'-phosphoadenylyl-sulfate:phenolic-steroid sulfotransferase; steroid alcohol sulfotransferase; steroid sulfotransferase
rxn05944 | 3'-Phosphoadenylylsulfate:thiol S-sulfotransferase | 3-phosphoadenylylsulfate + Thiol <=> Adenosine 3-5-bisphosphate + H+ + S-Alkyl thiosulfate | EC 2.8.2.16; KEGG R01236
rxn27316 | 3'-phosphoadenylyl-sulfate:thiol S-sulfotransferase | 3-phosphoadenylylsulfate + Thiols <=> Adenosine 3-5-bisphosphate + H+ + S-Alkyl thiosulfate | EC 2.8.2.16; MetaCyc THIOL-SULFOTRANSFERASE-RXN; also called PAPS sulfotransferase; adenosine 3'-phosphate 5'-sulphatophosphate sulfotransferase; phosphoadenylylsulfate-thiol sulfotransferase; thiol sulfotransferase
rxn06115 | 3'-Phosphoadenylylsulfate:chondroitin 6'-sulfotransferase | 3-phosphoadenylylsulfate + Chondroitin <=> Adenosine 3-5-bisphosphate + H+ + Chondroitin 6-sulfate | EC 2.8.2.17, 2.8.2.33; KEGG R02181; not balanced as written (MI:C:-14/H:-20/N:-1/O:-12|CI:1)
rxn19306 | terminal 6-sulfotransferase | 3-phosphoadenylylsulfate + Chondroitin-N-acetyl-galactosamines <=> Adenosine 3-5-bisphosphate + H+ + Chondroitin-GalNAc-6S | EC 2.8.2.17; MetaCyc CHONDROITIN-6-SULFOTRANSFERASE-RXN; also called 3'-phosphoadenosine 5'-phosphosulfate (PAPS):chondroitin sulfate sulfotransferase; 3'-phosphoadenylyl-sulfate:chondroitin 6'-sulfotransferase; chondroitin 6-O-sulfotransferase; chondroitin 6-sulfotransferase; not balanced as written (MI:C:6/H:6/O:9/S:1|CI:-2)
rxn19307 | terminal 6-sulfotransferase | 3-phosphoadenylylsulfate + Chondroitin-N-acetyl-galactosamines <=> Adenosine 3-5-bisphosphate + H+ + Chondroitin-GalNAc-6S | EC 2.8.2.17; MetaCyc CHONDROITIN-6-SULFOTRANSFERASE-RXN; also called 3'-phosphoadenosine 5'-phosphosulfate (PAPS):chondroitin sulfate sulfotransferase; 3'-phosphoadenylyl-sulfate:chondroitin 6'-sulfotransferase; chondroitin 6-O-sulfotransferase; chondroitin 6-sulfotransferase; not balanced as written (MI:C:6/H:6/O:9/S:1|CI:-2); obsolete duplicate of rxn19306
rxn02037 | 3'-Phosphoadenylylsulfate:cortisol 21-sulfotransferase | 3-phosphoadenylylsulfate + Cortisol <=> Adenosine 3-5-bisphosphate + H+ + Cortisol 21-sulfate | EC 2.8.2.18; KEGG R02839; MetaCyc CORTISOL-SULFOTRANSFERASE-RXN; Rhea 11884, 11885, 11886, 11887; also called 3'-phosphoadenylyl-sulfate:cortisol 21-sulfotransferase; cortisol sulfotransferase; glucocorticoid sulfotransferase; glucocorticosteroid sulfotransferase
rxn06753 | 3'-Phosphoadenylylsulfate:triglucosyl-1-O-alkyl-2-O-acylglycerol 6-sulfotransferase | 3-phosphoadenylylsulfate + alpha-D-Glucosyl-1,6-alpha-D-glucosyl-1,6-alpha-D-glucosyl-1,3-1-O- alkyl-2-O-acylglycerol <=> Adenosine 3-5-bisphosphate + H+ + 6-Sulfo-alpha-D-glucosyl-1,6-alpha-D-glucosyl-1,6-alpha-D-glucosyl- 1,3-1-O-alkyl-2-O-acylglycerol | EC 2.8.2.19; KEGG R04643; also called 3'-Phosphoadenylylsulfate:triglucosyl-1-O-alkyl-2-O-acylglycerol; 6-sulfotransferase
rxn17733 | 3'-phosphoadenylyl-sulfate:triglucosyl-1-O-alkyl-2-O-acylglycerol 6-sulfotransferase | 3-phosphoadenylylsulfate + ALPHA-D-GLUCOSYL-ETCETERA-ACYLGLYCEROL <=> Adenosine 3-5-bisphosphate + H+ + 6-SULFO-ALPHA-ETCETERA-ACYLGLYCEROL | EC 2.8.2.19; MetaCyc 2.8.2.19-RXN; also called triglucosylalkylacylglycerol sulfotransferase; triglucosylmonoalkylmonoacyl sulfotransferase
rxn06183 | 3'-Phosphoadenylylsulfate:protein-tyrosine O-sulfotransferase | 3-phosphoadenylylsulfate + Protein tyrosine <=> Adenosine 3-5-bisphosphate + H+ + Protein tyrosine-O-sulfate | EC 2.8.2.20; KEGG R02586
rxn20624 | 3'-phosphoadenylyl-sulfate:protein-tyrosine O-sulfotransferase | 3-phosphoadenylylsulfate + Protein-Tyrosines <=> Adenosine 3-5-bisphosphate + H+ + Protein-tyrosine-O-sulfates | EC 2.8.2.20; MetaCyc PROTEIN-TYROSINE-SULFOTRANSFERASE-RXN; also called protein-tyrosine sulfotransferase; tyrosylprotein sulfotransferase
rxn20625 | 3'-phosphoadenylyl-sulfate:protein-tyrosine O-sulfotransferase | 3-phosphoadenylylsulfate + Protein-Tyrosines <=> Adenosine 3-5-bisphosphate + H+ + Protein-tyrosine-O-sulfates | EC 2.8.2.20; MetaCyc PROTEIN-TYROSINE-SULFOTRANSFERASE-RXN; also called protein-tyrosine sulfotransferase; tyrosylprotein sulfotransferase; obsolete duplicate of rxn20624
rxn06411 | 3'-Phosphoadenylylsulfate:keratan 6'-sulfotransferase | Adenosine 3-5-bisphosphate => 3-phosphoadenylylsulfate | EC 2.8.2.21; dG'0 -122.0 +/- 1.9 kcal/mol (dGPredictor); KEGG R03553; not balanced as written (MI:O:-3/S:-1)
rxn19960 | 3'-phosphoadenylyl keratan sulfotransferase | 3-phosphoadenylylsulfate + KERATAN <=> Adenosine 3-5-bisphosphate + KERATAN-6-SULFATE | EC 2.8.2.21; MetaCyc KERATAN-SULFOTRANSFERASE-RXN; also called 3'-phosphoadenylyl-sulfate:keratan 6'-sulfotransferase; 3'-phosphoadenylylsulfate:keratan sulfotransferase; keratan sulfate sulfotransferase; keratan sulfotransferase; not balanced as written (MI:H:-4/O:9/S:3|CI:-4)
rxn06572 | 3'-Phosphoadenylylsulfate:heparin-glucosamine 3-O-sulfotransferase | 3-phosphoadenylylsulfate + Heparin-glucosamine <=> Adenosine 3-5-bisphosphate + Heparin-glucosamine 3-O-sulfate | EC 2.8.2.23; not balanced as written (MI:C:-22/H:-34/N:-2/O:-22/S:-2|CI:2)
rxn06975 | 3'-phosphoadenylyl-sulfate:[heparan sulfate]-glucosamine 3-sulfotransferase | 3-phosphoadenylylsulfate + Heparan sulfate alpha-D-glucosaminide <=> Adenosine 3-5-bisphosphate + H+ + [Heparan sulfate]-glucosamine 3-sulfate | EC 2.8.2.23, 2.8.2.29, 2.8.2.30; KEGG R05798; also called 3'-phosphoadenylyl-sulfate:[heparan sulfate]-glucosamine; 3-sulfotransferase
rxn17734 | heparan sulfate D-glucosaminyl 3-O-sulfotransferase | 3-phosphoadenylylsulfate + Heparan-sulfate-D-GlcNS <=> Adenosine 3-5-bisphosphate + H+ + Heparan-sulfate-3-N-disulfate | EC 2.8.2.23, 2.8.2.29; MetaCyc 2.8.2.23-RXN, 2.8.2.29-RXN; also called 3'-phosphoadenylyl-sulfate:[heparan sulfate]-glucosamine 3-sulfotransferase; 3'-phosphoadenylyl-sulfate:heparin-glucosamine 3-O-sulfotransferase; [heparan sulfate]-glucosamine 3-sulfotransferase 1; [heparan sulfate]-glucosamine 3-sulfotransferase 2
rxn17735 | heparan sulfate D-glucosaminyl 3-O-sulfotransferase | 3-phosphoadenylylsulfate + Heparan-sulfate-D-GlcNS <=> Adenosine 3-5-bisphosphate + H+ + Heparan-sulfate-3-N-disulfate | EC 2.8.2.23, 2.8.2.29; MetaCyc 2.8.2.23-RXN, 2.8.2.29-RXN; also called 3'-phosphoadenylyl-sulfate:[heparan sulfate]-glucosamine 3-sulfotransferase; 3'-phosphoadenylyl-sulfate:heparin-glucosamine 3-O-sulfotransferase; [heparan sulfate]-glucosamine 3-sulfotransferase 1; [heparan sulfate]-glucosamine 3-sulfotransferase 2; obsolete duplicate of rxn17734
rxn02300 | 3'-Phosphoadenylylsulfate:desulfoglucosinolate sulfotransferase | 3-phosphoadenylylsulfate + Desulfoglucotropeolin <=> Adenosine 3-5-bisphosphate + H+ + Glucotropeolin | EC 2.8.2.24; KEGG R03214; MetaCyc RXN-4606; Rhea 20281, 20282, 20283, 20284; also called 3'-phosphoadenosine-5'-phosphosulfate:desulfoglucosinolate sulfotransferase; 3'-phosphoadenylyl-sulfate:desulfoglucosinolate sulfotransferase; PAPS-desulfoglucosinolate sulfotransferase; desulfoglucosinolate sulfotransferase
rxn01558 | 3'-Phosphoadenylylsulfate:quercetin 3-sulfotransferase | Adenosine 3-5-bisphosphate + 2 H+ + Quercetin 3-sulfate => 3-phosphoadenylylsulfate + Quercetin | EC 2.8.2.25; KEGG R02159; MetaCyc FLAVONOL-3-SULFOTRANSFERASE-RXN; Rhea 13453, 13454, 13455, 13456; also called 3'-phosphoadenylyl-sulfate:quercetin 3-sulfotransferase; flavonol 3-sulfotransferase
rxn33019 | 3'-Phosphoadenylylsulfate:quercetin 3-sulfotransferase | Adenosine 3-5-bisphosphate + 2 H+ + Quercetin 3-sulfate => 3-phosphoadenylylsulfate + Quercetin | EC 2.8.2.25; KEGG R02159; MetaCyc FLAVONOL-3-SULFOTRANSFERASE-RXN; Rhea 13453, 13454, 13455, 13456; also called 3'-phosphoadenylyl-sulfate:quercetin 3-sulfotransferase; flavonol 3-sulfotransferase; obsolete duplicate of rxn01558
rxn38845 | Flavonol 3-sulfotransferase | 3-phosphoadenylylsulfate + 2 H+ + Quercetin <=> Quercetin 3-sulfate + PAP | EC 2.8.2.25
rxn01907 | 3'-Phosphoadenylylsulfate:quercetin-3-sulfate 3'-sulfotransferase | Adenosine 3-5-bisphosphate + Quercetin 3,3'-bissulfate => 3-phosphoadenylylsulfate + Quercetin 3-sulfate | EC 2.8.2.26; KEGG R02632; MetaCyc 2.8.2.26-RXN; Rhea 22504, 22505, 22506, 22507; also called 3'-Sulfotransferase; 3'-phosphoadenylyl-sulfate:quercetin-3-sulfate 3'-sulfotransferase; PAPS:flavonol 3-sulfate 3'-sulfotransferase; Quercetin-3-sulfate 3'-sulfotransferase
rxn31746 | Quercetin-3-sulfate 3'-sulfotransferase | Adenosine 3-5-bisphosphate + Quercetin 3,3'-bissulfate => 3-phosphoadenylylsulfate + Quercetin 3-sulfate | EC 2.8.2.26; KEGG R02632; MetaCyc 2.8.2.26-RXN; Rhea 22504, 22505, 22506, 22507; also called 3'-Phosphoadenylylsulfate:quercetin-3-sulfate 3'-sulfotransferase; 3'-Sulfotransferase; 3'-phosphoadenylyl-sulfate:quercetin-3-sulfate 3'-sulfotransferase; PAPS:flavonol 3-sulfate 3'-sulfotransferase; obsolete duplicate of rxn01907
rxn01908 | 3'-Phosphoadenylylsulfate:quercetin-3-sulfate 4'-sulfotransferase | Adenosine 3-5-bisphosphate + H+ + Quercetin 3,4'-bissulfate => 3-phosphoadenylylsulfate + Quercetin 3-sulfate | EC 2.8.2.27; KEGG R02633; MetaCyc 2.8.2.27-RXN; Rhea 17205, 17206, 17207, 17208; also called 3'-phosphoadenylyl-sulfate:quercetin-3-sulfate 4'-sulfotransferase; PAPS:flavonol 3-sulfate 4'-sulfotransferase; flavonol 4'-sulfotransferase; quercetin-3-sulfate 4'-sulfotransferase
rxn02354 | 3'-Phosphoadenylylsulfate:quercetin-3,3'-bissulfate 7-sulfotransferase | 3-phosphoadenylylsulfate + Quercetin 3,3'-bissulfate => Adenosine 3-5-bisphosphate + 2 H+ + Quercetin 3,3',7-trissulfate | EC 2.8.2.28; KEGG R03289; MetaCyc 2.8.2.28-RXN; Rhea 21860, 21861, 21862, 21863; also called 3'-Phosphoadenylylsulfate:quercetin-3,3'-bissulfate; 3'-phosphoadenylyl-sulfate:quercetin-3,3'-bissulfate 7-sulfotransferase; 7-sulfotransferase; PAPS:flavonol 3,3'/3,4'-disulfate 7-sulfotransferase
rxn04624 | 3'-phosphoadenylyl-sulfate:quercetin-3,3'-bissulfate 7-sulfotransferase | 3-phosphoadenylylsulfate + Quercetin 3,4'-bissulfate => Adenosine 3-5-bisphosphate + H+ + Quercetin 3,4',7-trissulfate | EC 2.8.2.28; KEGG R06809; MetaCyc RXN-10130; also called 3'-phosphoadenylyl-sulfate:quercetin-3,3'-bissulfate
rxn32554 | Quercetin-3,3'-bissulfate 7-sulfotransferase | 3-phosphoadenylylsulfate + Quercetin 3,3'-bissulfate => Adenosine 3-5-bisphosphate + 2 H+ + Quercetin 3,3',7-trissulfate | EC 2.8.2.28; KEGG R03289; MetaCyc 2.8.2.28-RXN; Rhea 21860, 21861, 21862, 21863; also called 3'-Phosphoadenylylsulfate:quercetin-3,3'-bissulfate; 3'-Phosphoadenylylsulfate:quercetin-3,3'-bissulfate 7-sulfotransferase; 3'-phosphoadenylyl-sulfate:quercetin-3,3'-bissulfate 7-sulfotransferase; 7-sulfotransferase; obsolete duplicate of rxn02354
rxn17736 | Glucosaminyl 3-O-sulfotransferase 3 | 3-phosphoadenylylsulfate + HEPARIN-GLUCOSAMINE <=> Adenosine 3-5-bisphosphate + H+ + HEPARIN-GLUCOSAMINE-3-O-SULFATE | EC 2.8.2.30; MetaCyc 2.8.2.30-RXN; also called 3'-phosphoadenylyl-sulfate:[heparan sulfate]-glucosamine 3-sulfotransferase; 3-OST-3; Heparan sulfate D-glucosaminyl 3-O-sulfotransferase 3; [heparan sulfate]-glucosamine 3-sulfotransferase 3; not balanced as written (MI:H:-3/O:9/S:3|CI:-3)
rxn17737 | Glucosaminyl 3-O-sulfotransferase 3 | 3-phosphoadenylylsulfate + HEPARIN-GLUCOSAMINE <=> Adenosine 3-5-bisphosphate + H+ + HEPARIN-GLUCOSAMINE-3-O-SULFATE | EC 2.8.2.30; MetaCyc 2.8.2.30-RXN; also called 3'-phosphoadenylyl-sulfate:[heparan sulfate]-glucosamine 3-sulfotransferase; 3-OST-3; Heparan sulfate D-glucosaminyl 3-O-sulfotransferase 3; [heparan sulfate]-glucosamine 3-sulfotransferase 3; not balanced as written (MI:H:-3/O:9/S:3|CI:-3); obsolete duplicate of rxn17736
rxn07604 | 3'-phosphoadenylyl-sulfate:5alpha-cholan-3alpha,7alpha,12alpha,24-tetrol sulfotransferase | 3-phosphoadenylylsulfate + Petromyzonol <=> Adenosine 3-5-bisphosphate + H+ + Petromyzonol 24-sulfate | EC 2.8.2.31; KEGG R07797; MetaCyc 2.8.2.31-RXN; Rhea 16997, 16998, 16999, 17000; also called 3'-phosphoadenylyl-sulfate:5alpha-cholan-3alpha,7alpha,12alpha,24-; PZ-SULT; petromyzonol sulfotransferase; tetrol sulfotransferase
rxn07605 | 3'-phosphoadenosine 5'-phosphosulfate:5beta-scymnol sulfotransferase | 3-phosphoadenylylsulfate + Scymnol <=> Adenosine 3-5-bisphosphate + H+ + 5beta-Scymnol sulfate | EC 2.8.2.32; KEGG R07798; MetaCyc 2.8.2.32-RXN; Rhea 15477, 15478, 15479, 15480; also called scymnol sulfotransferase
rxn07228 | 3'-phosphoadenylyl-sulfate:dermatan 6'-sulfotransferase | 3-phosphoadenylylsulfate + 2 H+ + Dermatan <=> Adenosine 3-5-bisphosphate + Dermatan 6'-sulfate | EC 2.8.2.33; KEGG R07288; not balanced as written (MI:R:-3|CI:-3)
rxn24528 | N-acetylgalactosamine 4-sulfate 6-O-sulfotransferase | 3-phosphoadenylylsulfate + Dermatan-NAcGal-4-sulfates <=> Adenosine 3-5-bisphosphate + H+ + Dermatan-NAcGal-46-disulfates | EC 2.8.2.33; MetaCyc RXN-7953; also called 3'-phosphoadenylyl-sulfate:[dermatan]-4-O-sulfo-N-acetyl-D-galactosamine 6-O-sulfotransferase; CHST15 (gene name); GalNAc4S-6ST; not balanced as written (MI:H:-2/O:9/S:3|CI:-2)
rxn24529 | N-acetylgalactosamine 4-sulfate 6-O-sulfotransferase | 3-phosphoadenylylsulfate + Dermatan-NAcGal-4-sulfates <=> Adenosine 3-5-bisphosphate + H+ + Dermatan-NAcGal-46-disulfates | EC 2.8.2.33; MetaCyc RXN-7953; also called 3'-phosphoadenylyl-sulfate:[dermatan]-4-O-sulfo-N-acetyl-D-galactosamine 6-O-sulfotransferase; CHST15 (gene name); GalNAc4S-6ST; not balanced as written (MI:H:-2/O:9/S:3|CI:-2); obsolete duplicate of rxn24528
rxn24530 | N-acetylgalactosamine 4-sulfate 6-O-sulfotransferase | 3-phosphoadenylylsulfate + CHONDROITIN-4-SULFATE <=> Adenosine 3-5-bisphosphate + H+ + CHONDROITIN-46-DISULFATE | EC 2.8.2.33; MetaCyc RXN-7954; also called 3'-phosphoadenylyl-sulfate:[dermatan]-4-O-sulfo-N-acetyl-D-galactosamine 6-O-sulfotransferase; CHST15 (gene name); GalNAc4S-6ST
rxn24531 | N-acetylgalactosamine 4-sulfate 6-O-sulfotransferase | 3-phosphoadenylylsulfate + CHONDROITIN-4-SULFATE <=> Adenosine 3-5-bisphosphate + H+ + CHONDROITIN-46-DISULFATE | EC 2.8.2.33; MetaCyc RXN-7954; also called 3'-phosphoadenylyl-sulfate:[dermatan]-4-O-sulfo-N-acetyl-D-galactosamine 6-O-sulfotransferase; CHST15 (gene name); GalNAc4S-6ST; obsolete duplicate of rxn24530
rxn05043 | 3'-phosphoadenylyl-sulfate:glycochenodeoxycholate 7-sulfotransferase | 3-phosphoadenylylsulfate + Glycochenodeoxycholate <=> Adenosine 3-5-bisphosphate + H+ + Glycochenodeoxycholate 7-sulfate | EC 2.8.2.34; KEGG R07289; MetaCyc 2.8.2.34-RXN; also called BAST; bile acid:3'-phosphoadenosine-5'-phosphosulfate sulfotransferase; bile acid:PAPS:sulfotransferase; glycochenodeoxycholate sulfotransferase
rxn39804 | 3'-phosphoadenylyl-sulfate:glycochenodeoxycholate 7-sulfotransferase | Adenosine 3-5-bisphosphate + H+ + Glycochenodeoxycholate 7-sulfate => 3-phosphoadenylylsulfate + Chenodeoxyglycocholate | EC 2.8.2.34; KEGG R07289; MetaCyc 2.8.2.34-RXN; Rhea 17689, 17690, 17691, 17692
rxn21939 | dermatan-4-sulfotransferase 1 | 3-phosphoadenylylsulfate + Dermatan-NacGal <=> Adenosine 3-5-bisphosphate + H+ + Dermatan-NAcGal-4-sulfates | EC 2.8.2.35; MetaCyc RXN-11555; also called 3'-phospho-5'-adenylyl sulfate:[dermatan]-N-acetyl-D-galactosamine 4-sulfotransferase; CHST14; CHST14 protein; D4ST-1; not balanced as written (MI:C:46/H:66/N:2/O:41/R:1/S:1|CI:-3)
rxn40401 | 3'-phosphoadenylyl-sulfate:desulfo-A47934 sulfotransferase | Adenosine 3-5-bisphosphate + A47934 => 3-phosphoadenylylsulfate + Desulfo-A47934 | EC 2.8.2.36; KEGG R10655
rxn43143 | unnamed reaction | Adenosine 3-5-bisphosphate + A47934 => 3-phosphoadenylylsulfate + desulfo-A47934 | EC 2.8.2.36; MetaCyc RXN-14843
rxn43470 | unnamed reaction | 3-phosphoadenylylsulfate + TRHL <=> Adenosine 3-5-bisphosphate + H+ + 2-O-sulfo-alpha,alpha-trehalose | EC 2.8.2.37; MetaCyc RXN-15426; Rhea 41608, 41609, 41610, 41611
rxn42498 | unnamed reaction | 3-phosphoadenylylsulfate + Z-12-hydroxyjasmonate <=> Adenosine 3-5-bisphosphate + H+ + cis-12-sulfojasmonate | EC 2.8.2.39; MetaCyc RXN-10451